A mathematical model (Saccharomyces cerevisiae)

241. ribonucleoside-diphosphate reductase (GDP): GDP [intracellular] [intracellular] + thioredoxin dithiol [intracellular] [intracellular] <=> dGDP [intracellular] [intracellular] + water [intracellular] [intracellular] + thioredoxin disulfide [intracellular] [intracellular]
   modifiers: dGDP [intracellular] [intracellular], GDP [intracellular] [intracellular], water [intracellular] [intracellular], thioredoxin disulfide [intracellular] [intracellular], thioredoxin dithiol [intracellular] [intracellular]
   rate = intracellular * function_241(Keq_r_0955, Vmax_r_0955, intracellular, kmp_s_0591r_0955, kmp_s_1434_br_0955, kmp_s_1517r_0955, kms_s_0706r_0955, kms_s_1521r_0955, s_0591, s_0706, s_1434_b, s_1517, s_1521)
   with Keq_r_0955 = 0.6039, Vmax_r_0955 = 0.0163349, kmp_s_0591r_0955 = 0.549, kmp_s_1434_br_0955 = 0.549, kmp_s_1517r_0955 = 0.549, kms_s_0706r_0955 = 0.549, kms_s_1521r_0955 = 0.549
   GENE_ASSOCIATION:((YER070W and YGR209C and YJL026W) or (YER070W and YJL026W and YLR043C)) or ((YER070W and YGR180C and YGR209C) or (YER070W and YGR180C and YLR043C))
242. ribonucleoside-diphosphate reductase (UDP): UDP [intracellular] [intracellular] + thioredoxin dithiol [intracellular] [intracellular] <=> dUDP [intracellular] [intracellular] + water [intracellular] [intracellular] + thioredoxin disulfide [intracellular] [intracellular]
   modifiers: dUDP [intracellular] [intracellular], UDP [intracellular] [intracellular], water [intracellular] [intracellular], thioredoxin disulfide [intracellular] [intracellular], thioredoxin dithiol [intracellular] [intracellular]
   rate = intracellular * function_242(Keq_r_0957, Vmax_r_0957, intracellular, kmp_s_0622r_0957, kmp_s_1434_br_0957, kmp_s_1517r_0957, kms_s_1411r_0957, kms_s_1521r_0957, s_0622, s_1411, s_1434_b, s_1517, s_1521)
   with Keq_r_0957 = 0.6039, Vmax_r_0957 = 0.0404138, kmp_s_0622r_0957 = 0.549, kmp_s_1434_br_0957 = 0.549, kmp_s_1517r_0957 = 0.549, kms_s_1411r_0957 = 0.549, kms_s_1521r_0957 = 0.549
   GENE_ASSOCIATION:((YER070W and YGR209C and YJL026W) or (YER070W and YJL026W and YLR043C)) or ((YER070W and YGR180C and YGR209C) or (YER070W and YGR180C and YLR043C))
243. ribonucleoside-triphosphate reductase (ATP): ATP [intracellular] [intracellular] + thioredoxin dithiol [intracellular] [intracellular] <=> dATP [intracellular] [intracellular] + water [intracellular] [intracellular] + thioredoxin disulfide [intracellular] [intracellular]
   modifiers: ATP [intracellular] [intracellular], dATP [intracellular] [intracellular], water [intracellular] [intracellular], thioredoxin disulfide [intracellular] [intracellular], thioredoxin dithiol [intracellular] [intracellular]
   rate = intracellular * function_243(Keq_r_0959, Vmax_r_0959, intracellular, kmp_s_0566r_0959, kmp_s_1434_br_0959, kmp_s_1517r_0959, kms_s_0446r_0959, kms_s_1521r_0959, s_0446, s_0566, s_1434_b, s_1517, s_1521)
   with Keq_r_0959 = 0.303587, Vmax_r_0959 = 0.0120516, kmp_s_0566r_0959 = 0.549, kmp_s_1434_br_0959 = 0.549, kmp_s_1517r_0959 = 0.549, kms_s_0446r_0959 = 1.09208, kms_s_1521r_0959 = 0.549
   GENE_ASSOCIATION:(YGR209C or YLR043C)
244. ribose-5-phosphate isomerase: D-ribulose 5-phosphate [intracellular] [intracellular] <=> alpha-D-ribose 5-phosphate [intracellular] [intracellular]
   modifiers: alpha-D-ribose 5-phosphate [intracellular] [intracellular], D-ribulose 5-phosphate [intracellular] [intracellular]
   rate = intracellular * function_244(Keq_r_0963, Vmax_r_0963, intracellular, kmp_s_0427r_0963, kms_s_0557r_0963, s_0427, s_0557)
   with Keq_r_0963 = 1.1, Vmax_r_0963 = 0.5544, kmp_s_0427r_0963 = 0.549, kms_s_0557r_0963 = 0.549
   GENE_ASSOCIATION:YOR095C
245. ribulose 5-phosphate 3-epimerase: D-xylulose 5-phosphate [intracellular] [intracellular] <=> D-ribulose 5-phosphate [intracellular] [intracellular]
   modifiers: D-ribulose 5-phosphate [intracellular] [intracellular], D-xylulose 5-phosphate [intracellular] [intracellular]
   rate = intracellular * function_245(Keq_r_0965, Vmax_r_0965, intracellular, kmp_s_0557r_0965, kms_s_0561r_0965, s_0557, s_0561)
   with Keq_r_0965 = 1.1, Vmax_r_0965 = 0.5577, kmp_s_0557r_0965 = 0.549, kms_s_0561r_0965 = 0.549
   GENE_ASSOCIATION:YJL121C
246. S-adenosyl-methionine delta-24-sterol-c-methyltransferase: S-adenosyl-L-methionine [intracellular] [intracellular] + zymosterol [intracellular] [intracellular] <=> fecosterol [intracellular] [intracellular] + H+ [intracellular] [intracellular] + S-adenosyl-L-homocysteine [intracellular] [intracellular]
   modifiers: fecosterol [intracellular] [intracellular], H+ [intracellular] [intracellular], S-adenosyl-L-homocysteine [intracellular] [intracellular], S-adenosyl-L-methionine [intracellular] [intracellular], zymosterol [intracellular] [intracellular]
   rate = intracellular * function_246(Keq_r_0967, Vmax_r_0967, intracellular, kmp_s_0669r_0967, kmp_s_0763_br_0967, kmp_s_1290r_0967, kms_s_1293r_0967, kms_s_1447r_0967, s_0669, s_0763_b, s_1290, s_1293, s_1447)
   with Keq_r_0967 = 0.6039, Vmax_r_0967 = 0.00141569, kmp_s_0669r_0967 = 0.549, kmp_s_0763_br_0967 = 0.549, kmp_s_1290r_0967 = 0.549, kms_s_1293r_0967 = 0.549, kms_s_1447r_0967 = 0.549
   GENE_ASSOCIATION:YML008C
247. saccharopine dehydrogenase (NAD, L-lysine forming): L-saccharopine [intracellular] [intracellular] + NAD(+) [intracellular] [intracellular] + water [intracellular] [intracellular] <=> 2-oxoglutarate [intracellular] [intracellular] + H+ [intracellular] [intracellular] + L-lysine [intracellular] [intracellular] + NADH [intracellular] [intracellular]
   modifiers: 2-oxoglutarate [intracellular] [intracellular], H+ [intracellular] [intracellular], L-lysine [intracellular] [intracellular], L-saccharopine [intracellular] [intracellular], NAD(+) [intracellular] [intracellular], NADH [intracellular] [intracellular], water [intracellular] [intracellular]
   rate = intracellular * function_247(Keq_r_0969, Vmax_r_0969, intracellular, kmp_s_0185r_0969, kmp_s_0763_br_0969, kmp_s_0929r_0969, kmp_s_1087r_0969, kms_s_0942r_0969, kms_s_1082r_0969, kms_s_1434_br_0969, s_0185, s_0763_b, s_0929, s_0942, s_1082, s_1087, s_1434_b)
   with Keq_r_0969 = 0.0348439, Vmax_r_0969 = 3.3649, kmp_s_0185r_0969 = 0.549, kmp_s_0763_br_0969 = 0.549, kmp_s_0929r_0969 = 0.549, kmp_s_1087r_0969 = 0.0867353, kms_s_0942r_0969 = 0.549, kms_s_1082r_0969 = 1.50326, kms_s_1434_br_0969 = 0.549
   GENE_ASSOCIATION:YIR034C
248. saccharopine dehydrogenase (NADP, L-glutamate forming): H+ [intracellular] [intracellular] + L-allysine [intracellular] [intracellular] + L-glutamate [intracellular] [intracellular] + NADPH [intracellular] [intracellular] <=> L-saccharopine [intracellular] [intracellular] + NADP(+) [intracellular] [intracellular] + water [intracellular] [intracellular]
   modifiers: H+ [intracellular] [intracellular], L-allysine [intracellular] [intracellular], L-glutamate [intracellular] [intracellular], L-saccharopine [intracellular] [intracellular], NADP(+) [intracellular] [intracellular], NADPH [intracellular] [intracellular], water [intracellular] [intracellular]
   rate = intracellular * function_248(Keq_r_0970, Vmax_r_0970, intracellular, kmp_s_0942r_0970, kmp_s_1091r_0970, kmp_s_1434_br_0970, kms_s_0763_br_0970, kms_s_0867r_0970, kms_s_0899r_0970, kms_s_1096r_0970, s_0763_b, s_0867, s_0899, s_0942, s_1091, s_1096, s_1434_b)
   with Keq_r_0970 = 2.00364, Vmax_r_0970 = 3.3649, kmp_s_0942r_0970 = 0.549, kmp_s_1091r_0970 = 0.549, kmp_s_1434_br_0970 = 0.549, kms_s_0763_br_0970 = 0.549, kms_s_0867r_0970 = 0.549, kms_s_0899r_0970 = 0.549, kms_s_1096r_0970 = 0.549
   GENE_ASSOCIATION:YNR050C
249. serine C-palmitoyltransferase: L-serine [intracellular] [intracellular] + palmitoyl-CoA [intracellular] [intracellular] <=> 3-dehydrosphinganine [intracellular] [intracellular] + carbon dioxide [intracellular] [intracellular] + coenzyme A [intracellular] [intracellular]
   modifiers: 3-dehydrosphinganine [intracellular] [intracellular], carbon dioxide [intracellular] [intracellular], coenzyme A [intracellular] [intracellular], L-serine [intracellular] [intracellular], palmitoyl-CoA [intracellular] [intracellular]
   rate = intracellular * function_249(Keq_r_0972, Vmax_r_0972, intracellular, kmp_s_0218r_0972, kmp_s_0470r_0972, kmp_s_0514r_0972, kms_s_0943r_0972, kms_s_1187r_0972, s_0218, s_0470, s_0514, s_0943, s_1187)
   with Keq_r_0972 = 1.1, Vmax_r_0972 = 0.00279509, kmp_s_0218r_0972 = 0.549, kmp_s_0470r_0972 = 1, kmp_s_0514r_0972 = 0.549, kms_s_0943r_0972 = 0.549, kms_s_1187r_0972 = 0.549
   GENE_ASSOCIATION:(YDR062W or YMR296C)
250. shikimate dehydrogenase: 3-dehydroshikimate [intracellular] [intracellular] + H+ [intracellular] [intracellular] + NADPH [intracellular] [intracellular] <=> NADP(+) [intracellular] [intracellular] + shikimate [intracellular] [intracellular]
   modifiers: 3-dehydroshikimate [intracellular] [intracellular], H+ [intracellular] [intracellular], NADP(+) [intracellular] [intracellular], NADPH [intracellular] [intracellular], shikimate [intracellular] [intracellular]
   rate = intracellular * function_250(Keq_r_0976, Vmax_r_0976, intracellular, kmp_s_1091r_0976, kmp_s_1306r_0976, kms_s_0217r_0976, kms_s_0763_br_0976, kms_s_1096r_0976, s_0217, s_0763_b, s_1091, s_1096, s_1306)
   with Keq_r_0976 = 2.00364, Vmax_r_0976 = 1.60931, kmp_s_1091r_0976 = 0.549, kmp_s_1306r_0976 = 0.549, kms_s_0217r_0976 = 0.549, kms_s_0763_br_0976 = 0.549, kms_s_1096r_0976 = 0.549
   GENE_ASSOCIATION:YDR127W
251. shikimate kinase: ATP [intracellular] [intracellular] + shikimate [intracellular] [intracellular] <=> 3-phosphoshikimic acid [intracellular] [intracellular] + ADP [intracellular] [intracellular] + H+ [intracellular] [intracellular]
   modifiers: 3-phosphoshikimic acid [intracellular] [intracellular], ADP [intracellular] [intracellular], ATP [intracellular] [intracellular], H+ [intracellular] [intracellular], shikimate [intracellular] [intracellular]
   rate = intracellular * function_251(Keq_r_0977, Vmax_r_0977, intracellular, kmp_s_0267r_0977, kmp_s_0400r_0977, kmp_s_0763_br_0977, kms_s_0446r_0977, kms_s_1306r_0977, s_0267, s_0400, s_0446, s_0763_b, s_1306)
   with Keq_r_0977 = 0.950614, Vmax_r_0977 = 1.60929, kmp_s_0267r_0977 = 0.549, kmp_s_0400r_0977 = 1.71907, kmp_s_0763_br_0977 = 0.549, kms_s_0446r_0977 = 1.09208, kms_s_1306r_0977 = 0.549
   GENE_ASSOCIATION:YDR127W
252. squalene epoxidase (NAD): H+ [intracellular] [intracellular] + NADH [intracellular] [intracellular] + oxygen [intracellular] [intracellular] + squalene [intracellular] [intracellular] <=> (S)-2,3-epoxysqualene [intracellular] [intracellular] + NAD(+) [intracellular] [intracellular] + water [intracellular] [intracellular]
   modifiers: (S)-2,3-epoxysqualene [intracellular] [intracellular], H+ [intracellular] [intracellular], NAD(+) [intracellular] [intracellular], NADH [intracellular] [intracellular], oxygen [intracellular] [intracellular], squalene [intracellular] [intracellular], water [intracellular] [intracellular]
   rate = intracellular * function_252(Keq_r_0991, Vmax_r_0991, intracellular, kmp_s_0040r_0991, kmp_s_1082r_0991, kmp_s_1434_br_0991, kms_s_0763_br_0991, kms_s_1087r_0991, kms_s_1160r_0991, kms_s_1327r_0991, s_0040, s_0763_b, s_1082, s_1087, s_1160, s_1327, s_1434_b)
   with Keq_r_0991 = 34.7263, Vmax_r_0991 = 0.0961402, kmp_s_0040r_0991 = 0.549, kmp_s_1082r_0991 = 1.50326, kmp_s_1434_br_0991 = 0.549, kms_s_0763_br_0991 = 0.549, kms_s_1087r_0991 = 0.0867353, kms_s_1160r_0991 = 0.549, kms_s_1327r_0991 = 0.549
   GENE_ASSOCIATION:((YGR175C and YIL043C and YNL111C) or (YGR175C and YKL150W and YNL111C))
253. squalene synthase: 2 2-trans,6-trans-farnesyl diphosphate [intracellular] [intracellular] + H+ [intracellular] [intracellular] + NADPH [intracellular] [intracellular] <=> 2 diphosphate [intracellular] [intracellular] + NADP(+) [intracellular] [intracellular] + squalene [intracellular] [intracellular]
   modifiers: 2-trans,6-trans-farnesyl diphosphate [intracellular] [intracellular], diphosphate [intracellular] [intracellular], H+ [intracellular] [intracellular], NADP(+) [intracellular] [intracellular], NADPH [intracellular] [intracellular], squalene [intracellular] [intracellular]
   rate = intracellular * function_253(Keq_r_0993, Vmax_r_0993, intracellular, kmp_s_0605r_0993, kmp_s_1091r_0993, kmp_s_1327r_0993, kms_s_0195r_0993, kms_s_0763_br_0993, kms_s_1096r_0993, s_0195, s_0605, s_0763_b, s_1091, s_1096, s_1327)
   with Keq_r_0993 = 1.1, Vmax_r_0993 = 0.0627, kmp_s_0605r_0993 = 0.549, kmp_s_1091r_0993 = 0.549, kmp_s_1327r_0993 = 0.549, kms_s_0195r_0993 = 0.549, kms_s_0763_br_0993 = 0.549, kms_s_1096r_0993 = 0.549
   GENE_ASSOCIATION:YHR190W
254. steryl ester hydrolase: ergosterol [intracellular] [intracellular] + fatty acid [intracellular] [intracellular] <=> ergosterol ester [intracellular] [intracellular] + water [intracellular] [intracellular]
   modifiers: ergosterol [intracellular] [intracellular], ergosterol ester [intracellular] [intracellular], fatty acid [intracellular] [intracellular], water [intracellular] [intracellular]
   rate = intracellular * function_254(Keq_r_0995, Vmax_r_0995, intracellular, kmp_s_0641r_0995, kmp_s_1434_br_0995, kms_s_0635r_0995, kms_s_0663r_0995, s_0635, s_0641, s_0663, s_1434_b)
   with Keq_r_0995 = 1.1, Vmax_r_0995 = 0.0034727, kmp_s_0641r_0995 = 0.549, kmp_s_1434_br_0995 = 0.549, kms_s_0635r_0995 = 0.549, kms_s_0663r_0995 = 0.549
   GENE_ASSOCIATION:(YKL140W or YLL012W) or YLR020C
255. succinate-CoA ligase (ADP-forming): ATP [intracellular] [intracellular] + coenzyme A [intracellular] [intracellular] + succinate(2-) [intracellular] [intracellular] <=> ADP [intracellular] [intracellular] + phosphate [intracellular] [intracellular] + succinyl-CoA [intracellular] [intracellular]
   modifiers: ADP [intracellular] [intracellular], ATP [intracellular] [intracellular], coenzyme A [intracellular] [intracellular], phosphate [intracellular] [intracellular], succinate(2-) [intracellular] [intracellular], succinyl-CoA [intracellular] [intracellular]
   rate = intracellular * function_255(Keq_r_1003, Vmax_r_1003, intracellular, kmp_s_0400r_1003, kmp_s_1207r_1003, kmp_s_1342r_1003, kms_s_0446r_1003, kms_s_0514r_1003, kms_s_1338r_1003, s_0400, s_0446, s_0514, s_1207, s_1338, s_1342)
   with Keq_r_1003 = 1.73154, Vmax_r_1003 = 0.13134, kmp_s_0400r_1003 = 1.71907, kmp_s_1207r_1003 = 0.549, kmp_s_1342r_1003 = 0.549, kms_s_0446r_1003 = 1.09208, kms_s_0514r_1003 = 0.549, kms_s_1338r_1003 = 0.549
   GENE_ASSOCIATION:(YGR244C and YOR142W)
256. sulfate adenylyltransferase (ADP): ADP [intracellular] [intracellular] + H+ [intracellular] [intracellular] + sulphate [intracellular] [intracellular] <=> 5'-adenylyl sulfate [intracellular] [intracellular] + phosphate [intracellular] [intracellular]
   modifiers: 5'-adenylyl sulfate [intracellular] [intracellular], ADP [intracellular] [intracellular], H+ [intracellular] [intracellular], phosphate [intracellular] [intracellular], sulphate [intracellular] [intracellular]
   rate = intracellular * function_256(Keq_r_1007, Vmax_r_1007, intracellular, kmp_s_0304r_1007, kmp_s_1207r_1007, kms_s_0400r_1007, kms_s_0763_br_1007, kms_s_1347r_1007, s_0304, s_0400, s_0763_b, s_1207, s_1347)
   with Keq_r_1007 = 0.639881, Vmax_r_1007 = 0.624362, kmp_s_0304r_1007 = 0.549, kmp_s_1207r_1007 = 0.549, kms_s_0400r_1007 = 1.71907, kms_s_0763_br_1007 = 0.549, kms_s_1347r_1007 = 0.549
   GENE_ASSOCIATION:YCL050C
257. sulfite reductase (NADPH2): 5 H+ [intracellular] [intracellular] + 3 NADPH [intracellular] [intracellular] + sulphite [intracellular] [intracellular] <=> hydrogen sulfide [intracellular] [intracellular] + 3 NADP(+) [intracellular] [intracellular] + 3 water [intracellular] [intracellular]
   modifiers: H+ [intracellular] [intracellular], hydrogen sulfide [intracellular] [intracellular], NADP(+) [intracellular] [intracellular], NADPH [intracellular] [intracellular], sulphite [intracellular] [intracellular], water [intracellular] [intracellular]
   rate = intracellular * function_257(Keq_r_1008, Vmax_r_1008, intracellular, kmp_s_0805r_1008, kmp_s_1091r_1008, kmp_s_1434_br_1008, kms_s_0763_br_1008, kms_s_1096r_1008, kms_s_1349r_1008, s_0763_b, s_0805, s_1091, s_1096, s_1349, s_1434_b)
   with Keq_r_1008 = 3.64962, Vmax_r_1008 = 0.851402, kmp_s_0805r_1008 = 0.549, kmp_s_1091r_1008 = 0.549, kmp_s_1434_br_1008 = 0.549, kms_s_0763_br_1008 = 0.549, kms_s_1096r_1008 = 0.549, kms_s_1349r_1008 = 0.549
   GENE_ASSOCIATION:(YFR030W or YJR137C)
258. thioredoxin reductase (NADPH): H+ [intracellular] [intracellular] + NADPH [intracellular] [intracellular] + thioredoxin disulfide [intracellular] [intracellular] <=> NADP(+) [intracellular] [intracellular] + thioredoxin dithiol [intracellular] [intracellular]
   modifiers: H+ [intracellular] [intracellular], NADP(+) [intracellular] [intracellular], NADPH [intracellular] [intracellular], thioredoxin disulfide [intracellular] [intracellular], thioredoxin dithiol [intracellular] [intracellular]
   rate = intracellular * function_258(Keq_r_1024, Vmax_r_1024, intracellular, kmp_s_1091r_1024, kmp_s_1521r_1024, kms_s_0763_br_1024, kms_s_1096r_1024, kms_s_1517r_1024, s_0763_b, s_1091, s_1096, s_1517, s_1521)
   with Keq_r_1024 = 2.00364, Vmax_r_1024 = 0.705433, kmp_s_1091r_1024 = 0.549, kmp_s_1521r_1024 = 0.549, kms_s_0763_br_1024 = 0.549, kms_s_1096r_1024 = 0.549, kms_s_1517r_1024 = 0.549
   GENE_ASSOCIATION:(YDR353W or (YDR353W and YGR209C) or (YDR353W and YLR043C)) or ((YCR083W and YHR106W) or (YCR083W and YPL091W))
259. threonine aldolase: L-threonine [intracellular] [intracellular] <=> acetaldehyde [intracellular] [intracellular] + glycine [intracellular] [intracellular]
   modifiers: acetaldehyde [intracellular] [intracellular], glycine [intracellular] [intracellular], L-threonine [intracellular] [intracellular]
   rate = intracellular * function_259(Keq_r_1026, Vmax_r_1026, intracellular, kmp_s_0366r_1026, kmp_s_0740r_1026, kms_s_0949r_1026, s_0366, s_0740, s_0949)
   with Keq_r_1026 = 0.0725309, Vmax_r_1026 = 3.18448, kmp_s_0366r_1026 = 0.120104, kmp_s_0740r_1026 = 0.549, kms_s_0949r_1026 = 1
   GENE_ASSOCIATION:YEL046C
260. threonine synthase: O-phospho-L-homoserine [intracellular] [intracellular] + water [intracellular] [intracellular] <=> L-threonine [intracellular] [intracellular] + phosphate [intracellular] [intracellular]
   modifiers: L-threonine [intracellular] [intracellular], O-phospho-L-homoserine [intracellular] [intracellular], phosphate [intracellular] [intracellular], water [intracellular] [intracellular]
   rate = intracellular * function_260(Keq_r_1027, Vmax_r_1027, intracellular, kmp_s_0949r_1027, kmp_s_1207r_1027, kms_s_1122r_1027, kms_s_1434_br_1027, s_0949, s_1122, s_1207, s_1434_b)
   with Keq_r_1027 = 2.00364, Vmax_r_1027 = 5.5748, kmp_s_0949r_1027 = 1, kmp_s_1207r_1027 = 0.549, kms_s_1122r_1027 = 0.549, kms_s_1434_br_1027 = 0.549
   GENE_ASSOCIATION:YCR053W
261. thymidylate synthase: 5,10-methylenetetrahydrofolate(2-) [intracellular] [intracellular] + dUMP [intracellular] [intracellular] <=> dihydrofolic acid [intracellular] [intracellular] + dTMP [intracellular] [intracellular]
   modifiers: 5,10-methylenetetrahydrofolate(2-) [intracellular] [intracellular], dihydrofolic acid [intracellular] [intracellular], dTMP [intracellular] [intracellular], dUMP [intracellular] [intracellular]
   rate = intracellular * function_261(Keq_r_1032, Vmax_r_1032, intracellular, kmp_s_0601r_1032, kmp_s_0619r_1032, kms_s_0307r_1032, kms_s_0624r_1032, s_0307, s_0601, s_0619, s_0624)
   with Keq_r_1032 = 1.1, Vmax_r_1032 = 0.015323, kmp_s_0601r_1032 = 0.549, kmp_s_0619r_1032 = 0.549, kms_s_0307r_1032 = 0.549, kms_s_0624r_1032 = 0.549
   GENE_ASSOCIATION:YOR074C
262. transaldolase: D-erythrose 4-phosphate(2-) [intracellular] [intracellular] + D-fructose 6-phosphate [intracellular] [intracellular] <=> glyceraldehyde 3-phosphate [intracellular] [intracellular] + sedoheptulose 7-phosphate [intracellular] [intracellular]
   modifiers: D-erythrose 4-phosphate(2-) [intracellular] [intracellular], D-fructose 6-phosphate [intracellular] [intracellular], glyceraldehyde 3-phosphate [intracellular] [intracellular], sedoheptulose 7-phosphate [intracellular] [intracellular]
   rate = intracellular * function_262(Keq_r_1035, Vmax_r_1035, intracellular, kmp_s_0731r_1035, kmp_s_1304r_1035, kms_s_0533r_1035, kms_s_0539r_1035, s_0533, s_0539, s_0731, s_1304)
   with Keq_r_1035 = 0.459088, Vmax_r_1035 = 0.14014, kmp_s_0731r_1035 = 0.0436363, kmp_s_1304r_1035 = 0.549, kms_s_0533r_1035 = 0.549, kms_s_0539r_1035 = 0.104555
   GENE_ASSOCIATION:YLR354C
263. transketolase: glyceraldehyde 3-phosphate [intracellular] [intracellular] + sedoheptulose 7-phosphate [intracellular] [intracellular] <=> alpha-D-ribose 5-phosphate [intracellular] [intracellular] + D-xylulose 5-phosphate [intracellular] [intracellular]
   modifiers: alpha-D-ribose 5-phosphate [intracellular] [intracellular], D-xylulose 5-phosphate [intracellular] [intracellular], glyceraldehyde 3-phosphate [intracellular] [intracellular], sedoheptulose 7-phosphate [intracellular] [intracellular]
   rate = intracellular * function_263(Keq_r_1036, Vmax_r_1036, intracellular, kmp_s_0427r_1036, kmp_s_0561r_1036, kms_s_0731r_1036, kms_s_1304r_1036, s_0427, s_0561, s_0731, s_1304)
   with Keq_r_1036 = 13.8394, Vmax_r_1036 = 0.14014, kmp_s_0427r_1036 = 0.549, kmp_s_0561r_1036 = 0.549, kms_s_0731r_1036 = 0.0436363, kms_s_1304r_1036 = 0.549
   GENE_ASSOCIATION:(YBR117C or YPR074C)
264. transketolase_2: D-fructose 6-phosphate [intracellular] [intracellular] + glyceraldehyde 3-phosphate [intracellular] [intracellular] <=> D-erythrose 4-phosphate(2-) [intracellular] [intracellular] + D-xylulose 5-phosphate [intracellular] [intracellular]
   modifiers: D-erythrose 4-phosphate(2-) [intracellular] [intracellular], D-fructose 6-phosphate [intracellular] [intracellular], D-xylulose 5-phosphate [intracellular] [intracellular], glyceraldehyde 3-phosphate [intracellular] [intracellular]
   rate = intracellular * function_264(Keq_r_1037, Vmax_r_1037, intracellular, kmp_s_0533r_1037, kmp_s_0561r_1037, kms_s_0539r_1037, kms_s_0731r_1037, s_0533, s_0539, s_0561, s_0731)
   with Keq_r_1037 = 72.6682, Vmax_r_1037 = 1.1627, kmp_s_0533r_1037 = 0.549, kmp_s_0561r_1037 = 0.549, kms_s_0539r_1037 = 0.104555, kms_s_0731r_1037 = 0.0436363
   GENE_ASSOCIATION:(YBR117C or YPR074C)
265. trehalose-phosphatase: alpha,alpha-trehalose 6-phosphate [intracellular] [intracellular] + water [intracellular] [intracellular] <=> alpha,alpha-trehalose [intracellular] [intracellular] + phosphate [intracellular] [intracellular]
   modifiers: alpha,alpha-trehalose [intracellular] [intracellular], alpha,alpha-trehalose 6-phosphate [intracellular] [intracellular], phosphate [intracellular] [intracellular], water [intracellular] [intracellular]
   rate = intracellular * function_265(Keq_r_1038, Vmax_r_1038, intracellular, kmp_s_0416r_1038, kmp_s_1207r_1038, kms_s_0419r_1038, kms_s_1434_br_1038, s_0416, s_0419, s_1207, s_1434_b)
   with Keq_r_1038 = 1.1, Vmax_r_1038 = 0.1001, kmp_s_0416r_1038 = 0.549, kmp_s_1207r_1038 = 0.549, kms_s_0419r_1038 = 0.549, kms_s_1434_br_1038 = 0.549
   GENE_ASSOCIATION:YDR074W
266. triacylglycerol lipase: triglyceride [intracellular] [intracellular] + water [intracellular] [intracellular] <=> diglyceride [intracellular] [intracellular] + fatty acid [intracellular] [intracellular]
   modifiers: diglyceride [intracellular] [intracellular], fatty acid [intracellular] [intracellular], triglyceride [intracellular] [intracellular], water [intracellular] [intracellular]
   rate = intracellular * function_266(Keq_r_1040, Vmax_r_1040, intracellular, kmp_s_0596r_1040, kmp_s_0663r_1040, kms_s_1399r_1040, kms_s_1434_br_1040, s_0596, s_0663, s_1399, s_1434_b)
   with Keq_r_1040 = 1.1, Vmax_r_1040 = 0.0043505, kmp_s_0596r_1040 = 0.549, kmp_s_0663r_1040 = 0.549, kms_s_1399r_1040 = 0.549, kms_s_1434_br_1040 = 0.549
   GENE_ASSOCIATION:(YKR089C or YMR313C or YOR081C)
267. triose-phosphate isomerase: glycerone phosphate [intracellular] [intracellular] <=> glyceraldehyde 3-phosphate [intracellular] [intracellular]
   modifiers: glyceraldehyde 3-phosphate [intracellular] [intracellular], glycerone phosphate [intracellular] [intracellular]
   rate = intracellular * function_267(Keq_r_1041, Vmax_r_1041, intracellular, kmp_s_0731r_1041, kms_s_0735r_1041, s_0731, s_0735)
   with Keq_r_1041 = 0.0797509, Vmax_r_1041 = 20.559, kmp_s_0731r_1041 = 0.0436363, kms_s_0735r_1041 = 0.601873
   GENE_ASSOCIATION:YDR050C
268. tryptophan synthase (indoleglycerol phosphate): 1-C-(indol-3-yl)glycerol 3-phosphate [intracellular] [intracellular] + L-serine [intracellular] [intracellular] <=> glyceraldehyde 3-phosphate [intracellular] [intracellular] + L-tryptophan [intracellular] [intracellular] + water [intracellular] [intracellular]
   modifiers: 1-C-(indol-3-yl)glycerol 3-phosphate [intracellular] [intracellular], glyceraldehyde 3-phosphate [intracellular] [intracellular], L-serine [intracellular] [intracellular], L-tryptophan [intracellular] [intracellular], water [intracellular] [intracellular]
   rate = intracellular * function_268(Keq_r_1042, Vmax_r_1042, intracellular, kmp_s_0731r_1042, kmp_s_0952r_1042, kmp_s_1434_br_1042, kms_s_0088r_1042, kms_s_0943r_1042, s_0088, s_0731, s_0943, s_0952, s_1434_b)
   with Keq_r_1042 = 0.0874316, Vmax_r_1042 = 0.187549, kmp_s_0731r_1042 = 0.0436363, kmp_s_0952r_1042 = 1, kmp_s_1434_br_1042 = 0.549, kms_s_0088r_1042 = 0.549, kms_s_0943r_1042 = 0.549
   GENE_ASSOCIATION:YGL026C
269. tyrosine transaminase: 3-(4-hydroxyphenyl)pyruvate [intracellular] [intracellular] + L-glutamate [intracellular] [intracellular] <=> 2-oxoglutarate [intracellular] [intracellular] + L-tyrosine [intracellular] [intracellular]
   modifiers: 2-oxoglutarate [intracellular] [intracellular], 3-(4-hydroxyphenyl)pyruvate [intracellular] [intracellular], L-glutamate [intracellular] [intracellular], L-tyrosine [intracellular] [intracellular]
   rate = intracellular * function_269(Keq_r_1050, Vmax_r_1050, intracellular, kmp_s_0185r_1050, kmp_s_0955r_1050, kms_s_0209r_1050, kms_s_0899r_1050, s_0185, s_0209, s_0899, s_0955)
   with Keq_r_1050 = 1.1, Vmax_r_1050 = 0.41272, kmp_s_0185r_1050 = 0.549, kmp_s_0955r_1050 = 0.549, kms_s_0209r_1050 = 0.549, kms_s_0899r_1050 = 0.549
   GENE_ASSOCIATION:(YGL202W or YHR137W) or YKL106W or YLR027C
270. UMP kinase: ATP [intracellular] [intracellular] + UMP [intracellular] [intracellular] <=> ADP [intracellular] [intracellular] + UDP [intracellular] [intracellular]
   modifiers: ADP [intracellular] [intracellular], ATP [intracellular] [intracellular], UDP [intracellular] [intracellular], UMP [intracellular] [intracellular]
   rate = intracellular * function_270(Keq_r_1059, Vmax_r_1059, intracellular, kmp_s_0400r_1059, kmp_s_1411r_1059, kms_s_0446r_1059, kms_s_1417r_1059, s_0400, s_0446, s_1411, s_1417)
   with Keq_r_1059 = 1.73154, Vmax_r_1059 = 0.23947, kmp_s_0400r_1059 = 1.71907, kmp_s_1411r_1059 = 0.549, kms_s_0446r_1059 = 1.09208, kms_s_1417r_1059 = 0.549
   GENE_ASSOCIATION:YKL024C
271. uridylate kinase (dUMP): ADP [intracellular] [intracellular] + dUDP [intracellular] [intracellular] <=> ATP [intracellular] [intracellular] + dUMP [intracellular] [intracellular]
   modifiers: ADP [intracellular] [intracellular], ATP [intracellular] [intracellular], dUDP [intracellular] [intracellular], dUMP [intracellular] [intracellular]
   rate = intracellular * function_271(Keq_r_1066, Vmax_r_1066, intracellular, kmp_s_0446r_1066, kmp_s_0624r_1066, kms_s_0400r_1066, kms_s_0622r_1066, s_0400, s_0446, s_0622, s_0624)
   with Keq_r_1066 = 0.698801, Vmax_r_1066 = 0.025718, kmp_s_0446r_1066 = 1.09208, kmp_s_0624r_1066 = 0.549, kms_s_0400r_1066 = 1.71907, kms_s_0622r_1066 = 0.549
   GENE_ASSOCIATION:YKL024C
272. UTP-glucose-1-phosphate uridylyltransferase: D-glucose 1-phosphate [intracellular] [intracellular] + H+ [intracellular] [intracellular] + UTP [intracellular] [intracellular] <=> diphosphate [intracellular] [intracellular] + UDP-D-glucose [intracellular] [intracellular]
   modifiers: D-glucose 1-phosphate [intracellular] [intracellular], diphosphate [intracellular] [intracellular], H+ [intracellular] [intracellular], UDP-D-glucose [intracellular] [intracellular], UTP [intracellular] [intracellular]
   rate = intracellular * function_272(Keq_r_1072, Vmax_r_1072, intracellular, kmp_s_0605r_1072, kmp_s_1415r_1072, kms_s_0549r_1072, kms_s_0763_br_1072, kms_s_1430r_1072, s_0549, s_0605, s_0763_b, s_1415, s_1430)
   with Keq_r_1072 = 2.00364, Vmax_r_1072 = 11.2651, kmp_s_0605r_1072 = 0.549, kmp_s_1415r_1072 = 0.549, kms_s_0549r_1072 = 0.549, kms_s_0763_br_1072 = 0.549, kms_s_1430r_1072 = 0.549
   GENE_ASSOCIATION:YKL035W

This is Stanford2013 - Kinetic model of yeast metabolic network (standard) (BioModels BIOMD0000000496).

Organism: Saccharomyces cerevisiae
Publication: PMID 24324546
Annotated as: GO:0008152, GO:1901576

Stanford2013 - Kinetic model of yeast metabolic network (standard)
Large-scale model construction based on a logical layering of data such as reaction fluxes, metabolite concentrations, and kinetic constants.
This model is described in the article:
Systematic construction of kinetic models from genome-scale metabolic networks.
Stanford NJ, Lubitz T, Smallbone K, Klipp E, Mendes P, Liebermeister W.
PLoS ONE 2013; 8(11): e79195
Abstract:
The quantitative effects of environmental and genetic perturbations on metabolism can be studied in silico using kinetic models. We present a strategy for large-scale model construction based on a logical layering of data such as reaction fluxes, metabolite concentrations, and kinetic constants. The resulting models contain realistic standard rate laws and plausible parameters, adhere to the laws of thermodynamics, and reproduce a predefined steady state. These features have not been simultaneously achieved by previous workflows. We demonstrate the advantages and limitations of the workflow by translating the yeast consensus metabolic network into a kinetic model. Despite crudely selected data, the model shows realistic control behaviour, a stable dynamic, and realistic response to perturbations in extracellular glucose concentrations. The paper concludes by outlining how new data can continuously be fed into the workflow and how iterative model building can assist in directing experiments.
[corrections made to the model compared to the paper, optional] (part 10 of 16)